Reaction: 1-16:0-2-lysophosphatidylcholine (MNXM1091649) + Triacylglycerol (16:0/16:0/16:0) (MNXM1094173) = Phosphatidylcholine(16:0/16:0) (MNXM1093717) + 1,2-dihexadecanoyl-sn-glycerol (MNXM3132)
Not balanced or not checked.

The same reaction in each source database:
- BiGG: 1-16:0-2-lysophosphatidylcholine + Triacylglycerol (16:0/16:0/16:0) = 1,2-Diacyl-sn-glycerol (dihexadecanoyl, n-C16:0) + Phosphatidylcholine(16:0/16:0)

Names: Phospholipid: diacylglycerol acyltransferase (16:0/16:0/16:0)

Source identifiers: BiGG PLDAGAT_PALM_PALM_PALM_PC_2_c
MetaNetX MNXR162077
